1-(3-(5-(1,2,4-triazol-4-yl)-1H-indol-3-yl)propyl)-4-(2-(3-fluorophenyl)ethyl)piperazine
Cavia porcellus, Comparative Toxicogenomics Database, MeSH C117663

1-(3-(5-(1,2,4-triazol-4-yl)-1H-indol-3-yl)propyl)-4-(2-(3-fluorophenyl)ethyl)piperazine binds to protein:
- HTR1B (PMID 11888550)
